microRNA: hsa-miR-6865-5p
Species: Homo sapiens
Database: miRTarBase
Content: experimentally tested microRNA to target interactions; genes are those of the organism named

Weak evidence from HITS-CLIP, PMID 23313552 (4):
- NLK (nemo like kinase)
- SCAMP3 (secretory carrier membrane protein 3)
- STK4 (serine/threonine kinase 4)
- SLC2A5 (solute carrier family 2 member 5)

Weak evidence from HITS-CLIP, PMID 23824327 (9):
- ANKFY1 (ankyrin repeat and FYVE domain containing 1)
- ARSK (arylsulfatase family member K)
- ATP6V1G3 (ATPase H+ transporting V1 subunit G3)
- EIF2S3 (eukaryotic translation initiation factor 2 subunit gamma)
- PAK4 (p21 (RAC1) activated kinase 4)
- PTPN3 (protein tyrosine phosphatase non-receptor type 3)
- PUS3 (pseudouridine synthase 3)
- THAP5 (THAP domain containing 5)
- WSB1 (WD repeat and SOCS box containing 1)

Weak evidence from HITS-CLIP, PMID 27418678 (2):
RPRD2 ZC3H12D

Weak evidence from PAR-CLIP, PMID 20371350 (5):
RAC3, HIC2, ISLR2, HSPA1B, YKT6

Weak evidence from PAR-CLIP, PMID 21572407 (2):
- H2BC21 (H2B clustered histone 21)
- UCK2 (uridine-cytidine kinase 2)

Weak evidence from PAR-CLIP, PMID 22012620 (3):
- FGF5 (fibroblast growth factor 5)
- PARP2 (poly(ADP-ribose) polymerase 2)
- ZFP14 (ZFP14 zinc finger protein)

Weak evidence from PAR-CLIP, PMID 22291592 (2):
DESI1, SLC13A4

Weak evidence from PAR-CLIP, PMID 23446348 (5):
BCL2L13, TSC22D3, H2AC1, H2AC13, H2BC3

Weak evidence from PAR-CLIP, PMID 23592263 (27):
- SAMD4B (sterile alpha motif domain containing 4B)
- UBE2Q1 (ubiquitin conjugating enzyme E2 Q1)
- RAP1GDS1 (Rap1 GTPase-GDP dissociation stimulator 1)
- PATL1 (PAT1 homolog 1, processing body mRNA decay factor)
- CRTAP (cartilage associated protein)
- DPM2 (dolichyl-phosphate mannosyltransferase subunit 2, regulatory)
- WNT7B (Wnt family member 7B)
- LBX1 (ladybird homeobox 1)
- RHOBTB3 (Rho related BTB domain containing 3)
- EIF4EBP2 (eukaryotic translation initiation factor 4E binding protein 2)
- TMEM170A (transmembrane protein 170A)
- ZNF451 (zinc finger protein 451)
- ELOVL1 (ELOVL fatty acid elongase 1)
- MTRF1L (mitochondrial translation release factor 1 like)
- ZBTB40 (zinc finger and BTB domain containing 40)
- TSPAN3 (tetraspanin 3)
- GLO1 (glyoxalase I)
- MCFD2 (multiple coagulation factor deficiency 2, ER cargo receptor complex subunit)
- LNPK (lunapark, ER junction formation factor)
- MEMO1 (mediator of cell motility 1)
- BUB3 (BUB3 mitotic checkpoint protein)
- RETREG3 (reticulophagy regulator family member 3)
- KIAA1191 (KIAA1191)
- CDKN1A (cyclin dependent kinase inhibitor 1A)
- RNF41 (ring finger protein 41)
- KIAA0930 (KIAA0930)
- SF3B3 (splicing factor 3b subunit 3)

Weak evidence from PAR-CLIP, PMID 26701625 (15):
MAFK, NACC1, C1QTNF1, NFIC, AP2B1, TOB2, ABL1, HMGA1, WBP2, TTYH3, ZMIZ2, GPRC5A, LDHA, HNRNPA0, PLEKHB2

Weak evidence from PAR-CLIP, PMID 27292025 (3):
ATP5F1D, HMGN2, TOR2A
